MNXR101646: Mannosyl-oligosaccharide 1,2-alpha-mannosidase, Golgi apparatus

Reaction: D-mannose + (alpha-D-mannosyl)6-beta-D-mannosyl-diacetylchitobiosyl-L-asparagine (protein) = (alpha-D-mannosyl)7-beta-D-mannosyl-diacetylchitobiosyl-L-asparagine, isoform A (protein) + H2O
Not balanced or not checked.
Compounds:
- D-mannose (MNXM1364107; chebi:4208), C6H12O6, charge 0, SMILES OC[C@H]1OC(O)[C@@H](O)[C@@H](O)[C@@H]1O
- (alpha-D-mannosyl)6-beta-D-mannosyl-diacetylchitobiosyl-L-asparagine (protein) (MNXM9451; biggM:m6masnA)
- (alpha-D-mannosyl)7-beta-D-mannosyl-diacetylchitobiosyl-L-asparagine, isoform A (protein) (MNXM5382; biggM:m7masnA)
- H2O (WATER; mnx:WATER), H2O, charge 0, SMILES [H]O[H]

The same reaction in each source database:
- BiGG MM7Ag (Mannosyl-oligosaccharide 1,2-alpha-mannosidase, Golgi apparatus): (alpha-D-mannosyl)6-beta-D-mannosyl-diacetylchitobiosyl-L-asparagine (protein) + D-Mannose = H2O H2O + (alpha-D-mannosyl)7-beta-D-mannosyl-diacetylchitobiosyl-L-asparagine, isoform A (protein)
